nickel chloride
organism not stated, Comparative Toxicogenomics Database, MeSH C022838

Nickel chloride results in increased expression of mRNA:
- NDRG1 (PMID 12426141)
- UGCG (PMID 24448832)

Nickel chloride results in increased expression of:
- HIF1A (PMID 16705796)

Interactions in context:
- CAT protein inhibits the reaction [nickel chloride results in increased expression of PTGS2 protein] (PMID 16982623)
- CAT protein inhibits the reaction [nickel chloride results in increased phosphorylation of NFKBIA protein] (PMID 16982623)

Effects on cell and tissue processes:
- [nickel chloride co-treated with Hydrogen Peroxide] results in increased nucleic acid phosphodiester bond hydrolysis (PMID 2686851)
